MNXR199713: membrane dipeptidase

Reaction: RCTR2 + H2O = RCTR3 + glycine
Mass and charge balanced.
EC numbers: 3.4.13.19 (membrane dipeptidase)

The same reaction in each source database:
- MetaCyc RXN-23018: RCTR2 + H2O => RCTR3 + glycine
